Reactions and enzymes of one metabolic pathway
- arsenite-transporting ATPase (EC 7.3.2.7): ATP + H2O + arsenite[side 1] = ADP + phosphate + arsenite[side 2]
   note: natural substrates
   ids: MetaCyc 3.6.3.16-RXN; BRENDA BR22784
- arsenate-mycothiol transferase (EC 2.8.4.2): arsenate + mycothiol = arseno-mycothiol + H2O
   note: natural substrates
   ids: MetaCyc RXN-11187; SABIO-RK 15412; BRENDA BR49193
- mycoredoxin (EC 1.20.4.3): mycothiol-arsenate conjugate + [mycoredoxin]-L-cysteine + H+ = [mycoredoxin] mycothiolyl-S-S-L-cysteine disulfide + arsenous acid
   note: natural substrates
   ids: MetaCyc RXN-11189
Gene names in square brackets are Swiss-Prot proteins with that EC number.

Pathway: arsenate detoxification IV (mycothiol) (MetaCyc pathway; reactions matched in BKMS-react)